lactate fermentation to acetate, CO2 and hydrogen (Desulfovibrionales) (MetaCyc pathway; reactions matched in BKMS-react)

1. pyruvate + CoA + oxidized ferredoxin = acetyl-CoA + CO2 + reduced ferredoxin + 2 H+
   enzyme: pyruvate synthase (EC 1.2.7.1); 2-oxoacid oxidoreductase (ferredoxin) (EC 1.2.7.11); 3-methyl-2-oxobutanoate dehydrogenase (ferredoxin) (EC 1.2.7.7)
   note: natural substrates, generic, protein
   ids: KEGG R01196; MetaCyc PYRUFLAVREDUCT-RXN; BRENDA BR29433
2. (R)-lactate + 2 ferricytochrome c-553 = pyruvate + 2 ferrocytochrome c-553 + 2 H+
   enzyme: D-lactate dehydrogenase (cytochrome c-553) (EC 1.1.2.5)
   note: natural substrates, generic, protein
   ids: KEGG R00198; MetaCyc 1.1.2.5-RXN; BRENDA BR36727
3. ATP + acetate = ADP + acetyl phosphate
   enzyme: acetate kinase (EC 2.7.2.1) [Escherichia coli K-12 ackA, eutP, eutQ; Bacillus subtilis subsp. subtilis str. 168 ackA]; propionate kinase (EC 2.7.2.15) [Escherichia coli K-12 tdcD]; carbamate kinase (EC 2.7.2.2) [Escherichia coli K-12 allK]; phosphoribosylglycinamide formyltransferase 1 (EC 2.1.2.2) [Homo sapiens GART; Mus musculus Gart; Saccharomyces cerevisiae S288C ADE8; Escherichia coli K-12 purN; Arabidopsis thaliana PUR3; Bacillus subtilis subsp. subtilis str. 168 purN]
   note: natural substrates
   ids: KEGG R00315; MetaCyc ACETATEKIN-RXN; SABIO-RK 71; BRENDA BR47820
4. oxidized type I cytochrome c3 + H2 = reduced type I cytochrome c3 + H+
   enzyme: cytochrome-c3 hydrogenase (EC 1.12.2.1)
   note: natural substrates, generic, protein
   ids: MetaCyc CYTOCHROME-C3-HYDROGENASE-RXN
5. oxidized type I cytochrome c3 + formate = reduced type I cytochrome c3 + CO2 + H+
   enzyme: formate dehydrogenase (cytochrome-c-553) (EC 1.17.2.3)
   note: natural substrates, generic, protein
   ids: MetaCyc RXN-23215
6. reduced ferredoxin [iron-sulfur] cluster + oxidized type I cytochrome c3 = reduced type I cytochrome c3 + oxidized ferredoxin [iron-sulfur] cluster
   enzyme: no enzyme assigned
   note: natural substrates, generic, protein
   ids: MetaCyc RXN-23216
7. (S)-lactate + oxidized c-type cytochrome = pyruvate + reduced c-type cytochrome + H+
   enzyme: L-lactate dehydrogenase (cytochrome) (EC 1.1.2.3) [Saccharomyces cerevisiae S288C CYB2]
   note: natural substrates, generic, protein
   ids: MetaCyc L-LACTATE-DEHYDROGENASE-CYTOCHROME-RXN
8. acetyl-CoA + phosphate = CoA + acetyl phosphate
   enzyme: phosphate butyryltransferase (EC 2.3.1.19) [Bacillus subtilis subsp. subtilis str. 168 yqiS]; phosphate propanoyltransferase (EC 2.3.1.222); phosphate acetyltransferase (EC 2.3.1.8) [Escherichia coli K-12 eutD, pta; Bacillus subtilis subsp. subtilis str. 168 pta]
   note: natural substrates
   ids: KEGG R00230; MetaCyc PHOSACETYLTRANS-RXN; SABIO-RK 72; BRENDA BR44082
Gene names in square brackets are Swiss-Prot proteins with that EC number.